Pathway figure: Schematic presentation of the influence of angiogenesis inhibitors on EC signaling
Paper: Influence of Levamisole and Other Angiogenesis Inhibitors on Angiogenesis and Endothelial Cell Morphology in Vitro. Tina Friis, et al. Cancers (Basel). 2013 Sep;5(3):762-785. PMC3795364, F6
Text mining of the figure suggests these Homo sapiens genes: CXCR3, PF4, MTOR, MAP2

Caption: Schematic presentation of the influence of angiogenesis inhibitors on EC signaling. Important signaling pathways in ECs are the VEGF pathway, the ECM integrin pathway and the mTOR pathway. Blocking of the VEGF pathway by VEGF antibodies, SU5614, levamisole or PTPI IV inhibits differentiation. Blocking of ECM integrin signaling by TSP or mTOR signaling by rapamycin inhibits proliferation as does salubrinal and TNP-470. PF4, suramin, NSAIDs, clodronate, NSC87877, PTPI I, PTPI II inhibit EC proliferation in a morphologically similar way, while ibandronate gives mixed morphology, but the exact relationships between these with the major signaling pathways are unknown.
